Target: WDR36
Organism: Homo sapiens
Identifier: Q8NI36
Protein name: WD repeat-containing protein 36

Regulation collected from pathway and interaction resources:
1. E2F6 (Transcription factor E2F6) induces transcription of WDR36 [ARACNe-GTEx, ENCODE-proximal, HTRI, HTRIdb, DoRothEA confidence D; PMID 12909625]
2. MYC (Myc proto-oncogene protein) induces transcription of WDR36 [DoRothEA-A, HTRI, HTRIdb, RegNetwork, TRED, DoRothEA confidence A; PMID 12747840]

Intercellular roles and location: intracellular
NetPath pathways: Thymic stromal lymphopoietin (TSLP)